Regulated operon: yfhC
Organism: Bacillus subtilis 168
Source: DBTBS 4.1

Genes
Genes Synonyms Direction Genome position Function COG ID
yfhC
+ 923587..924171 COG0778C

Operon evidence: downstream genes are on the opposite strand
Reference: Baichoo N, et al. (2002)
Comments: Northern blotting results in BSORF show a yfhB, a yfhC, and a yfhBC transcript.

Promoters

Binding factor Regulation Location Absolute position Binding seq.(cis-element) Experimental evidence
Fur Negative ND 923530..923579 TTCCGTTATCATTATGAAATGATAATCATTTTCAATTGCATAGGAAGGTG Baichoo N, et al. (2002): FT

Terminator

Terminator sequence Absolute position Position from stop codon Free energy [kcal/mol] Downstream of
AAAAACCCCTTGTCTCAAACGGAGACAAGGGGTTTTTCATTAACGAG
     >>>>>>>>>>>     <<<<<<<<<<<
924176..924202
5..31
-23.5
yfhC
